VPC23019
Homo sapiens, Comparative Toxicogenomics Database, MeSH C000611541

VPC23019 results in decreased activity of protein:
- S1PR3 (PMID 24420784)

Effects on cell and tissue processes:
- VPC23019 inhibits the reaction [sphingosine 1-phosphate inhibits the reaction [N-acetylsphingosine results in increased negative regulation of cell population proliferation]], in Neural Stem Cells, Cell Line, Tumor (PMID 24420784)
